Organisms with evidence: Clostridium acetobutylicum, Escherichia coli str. K-12 substr. MG1655, Synechocystis sp. PCC 6803, Arabidopsis thaliana, Homo sapiens, Streptococcus pneumoniae R6, Saccharomyces cerevisiae, Staphylococcus aureus, Bacillus subtilis, Triticum aestivum, Xanthomonas campestris pv. campestris str. 8004
Source: MetaCyc
The source copy stores no step order; order and directions below are inferred from shared metabolites.

Steps:
1. glycerone phosphate + NAD(P)H + H+ => sn-glycerol 3-phosphate + NAD(P)+ (EC 1.1.1.94)
   enzyme: glycerol-3-phosphate dehydrogenase [Clostridium acetobutylicum], encoded by gpsA (CA_C1712)
   enzyme: glycerol-3-phosphate dehydrogenase [Escherichia coli], encoded by gpsA (b3608); inhibited by sn-glycerol 3-phosphate (competitive), palmitoyl-CoA (noncompetitive), a long-chain fatty acyl-CoA; located in cytosol
   enzyme: glycerol-3-phosphate dehydrogenase [Synechocystis sp. PCC 6803], encoded by gpsA (slr1755)
2. an acyl-[acyl-carrier protein] + sn-glycerol 3-phosphate => a 1-acyl-sn-glycerol 3-phosphate + a soluble [acyl-carrier protein] (EC 2.3.1.15)
   enzyme: acyl-acp:sn-glycerol-3-phosphate 1-O-acyltransferase [Escherichia coli], encoded by plsB (b4041); located in inner membrane (sensu Gram-negative Bacteria)
   enzyme: acyl-acp:sn-glycerol-3-phosphate 1-O-acyltransferase [Arabidopsis thaliana], encoded by ATS1 (At1g32200)
   enzyme: acyl-acp:sn-glycerol-3-phosphate 1-O-acyltransferase [Homo sapiens], encoded by GPAM (Q9HCL2); located in plasma membrane (sensu Animalia), mitochondrial inner membrane, mitochondrial outer membrane, mitochondrion
3. an acyl-[acyl-carrier protein] + phosphate <=> an acyl phosphate + a soluble [acyl-carrier protein] (EC 2.3.1.274)
   enzyme: phosphate acyltransferase [Streptococcus pneumoniae], encoded by plsX (spr0037); activated by Mg2+ (allosteric)
4. an acyl phosphate + sn-glycerol 3-phosphate => a 1-acyl-sn-glycerol 3-phosphate + phosphate (EC 2.3.1.275)
   enzyme: acyl phosphate:glycerol-3-phosphate acyltransferase [Streptococcus pneumoniae], encoded by plsY (spr0755); located in plasma membrane (sensu Gram-positive Bacteria)
   follows step 1
5. an acyl-[acyl-carrier protein] + a 1-acyl-sn-glycerol 3-phosphate => a 1,2-diacyl-sn-glycerol 3-phosphate + a soluble [acyl-carrier protein] (EC 2.3.1.51)
   enzyme: acyl-[acp]:1-acyl-sn-glycerol-3-phosphate 2-O-acyltransferase [Escherichia coli], encoded by plsC (b3018); located in inner membrane (sensu Gram-negative Bacteria)
   enzyme: lysophosphatidate acyltransferase [Arabidopsis thaliana], encoded by ATS2 (At4g30580)
   enzyme: 1-acyl-sn-gylcerol-3-phosphate acyl transferase [Saccharomyces cerevisiae], encoded by SLC1 (YDL052C)
   enzyme: 1-acylglycerol-3-phosphate acyltransferase [Streptococcus pneumoniae], encoded by plsC (spr1465)
   follows step 2
6. CTP + a 1,2-diacyl-sn-glycerol 3-phosphate + H+ => a CDP-diacylglycerol + diphosphate (EC 2.7.7.41)
   enzyme: phosphatidate cytidylyltransferase [Arabidopsis thaliana], encoded by VTE5 (At5g04490); located in chloroplast membrane
   enzyme: phosphatidate cytidylyltransferase, gene not recorded (protein phosphatidate cytidylyltransferase 1)
   enzyme: CTP:phosphatidate cytidyltransferase [Escherichia coli], encoded by cdsA (b0175); located in inner membrane (sensu Gram-negative Bacteria)
   enzyme: CDP-diacylglycerol synthase [Arabidopsis thaliana], encoded by AT1G62430 (At1g62430); located in membrane
   enzyme: CDP-diacylglycerol synthase, gene not recorded
   enzyme: phosphatidate cytidylyltransferase [Staphylococcus aureus], encoded by cdsA (SAV1261)
   enzyme: phosphatidate cytidylyltransferase [Homo sapiens], encoded by CDS1; located in membrane, endoplasmic reticulum
   enzyme: phosphatidate cytidylyltransferase [Homo sapiens], encoded by CDS2; located in mitochondrial inner membrane
7. a CDP-diacylglycerol + sn-glycerol 3-phosphate => CMP + 1-(3-sn-phosphatidyl)-sn-glycerol 3-phosphate + H+ (EC 2.7.8.5)
   enzyme: phosphatidylglycerolphosphate synthase, gene not recorded; cofactors: Mn2+; activated by Triton X-100
   enzyme: CDP-diacylglycerol glycerol-3-phosphate 3-phosphatidyltransferase [Arabidopsis thaliana], encoded by PGPS1 (At2g39290); cofactors: Mn2+; activated by Triton X-100; inhibited by Ca2+
   enzyme: CDP-diacylglycerol--glycerol-3-phosphate 3-phosphatidyltransferase [Staphylococcus aureus], encoded by pgsA (Q2FZ11)
   enzyme: CDP-diacylglycerol--glycerol-3-phosphate 3-phosphatidyltransferase [Homo sapiens], encoded by PGS1 (Q32NB8)
   enzyme: phosphatidylglycerolphosphate synthase [Arabidopsis thaliana], encoded by PGPS2 (At3g55030); cofactors: Mn2+; activated by Triton X-100; inhibited by Ca2+
   enzyme: CDP-diacylglycerol—glycerol-3-phosphate 3-phosphatidyltransferase [Escherichia coli], encoded by pgsA (b1912); cofactors: Mg2+; inhibited by Ca2+, a CDP-diacylglycerol, a CDP-diacylglycerol (uncompetitive), L-glyceraldehyde 3-phosphate (competitive), sn-glycerol 3-phosphate; located in inner membrane (sensu Gram-negative Bacteria)
   follows step 1
8. 1-(3-sn-phosphatidyl)-sn-glycerol 3-phosphate + H2O => an L-1-phosphatidyl-sn-glycerol + phosphate (EC 3.1.3.27)
   enzyme: phosphatidylglycerophosphatase [Staphylococcus aureus], encoded by pgpB (Q2FYL6)
   enzyme: phosphatidylglycerophosphatase [Escherichia coli], encoded by pgpB (b1278); located in inner membrane (sensu Gram-negative Bacteria), outer membrane (sensu Gram-negative Bacteria)
   enzyme: phosphatidylglycerolphosphate phosphatase, gene not recorded; cofactors: Mg2+; inhibited by Mn2+, Triton X-100
   enzyme: phosphatidylglycerophosphatase [Escherichia coli], encoded by pgpC (b2560); cofactors: Mg2+; inhibited by phosphate, Hg2+, sodium fluoride; located in inner membrane (sensu Gram-negative Bacteria)
   enzyme: phosphatidylglycerophosphatase [Escherichia coli], encoded by pgpA (b0418); cofactors: Mg2+; located in inner membrane (sensu Gram-negative Bacteria)
9. 2 L-1-phosphatidyl-sn-glycerol => a cardiolipin + glycerol (EC 2.7.8.41)
   enzyme: cardiolipin synthase [Escherichia coli], encoded by clsA (b1249); activated by a 1-phosphatidyl-1D-myo-inositol, a 3-sn-phosphatidyl-L-serine, phosphate, an L-1-phosphatidylethanolamine; inhibited by 1-stearoyl-2-stearoyl-sn-glycerol 3-phosphate, dipalmitoyl phosphatidate, 1,2-dimyristoyl-sn-glycerol 3-phosphate, a cardiolipin (allosteric); located in inner membrane (sensu Gram-negative Bacteria)
   enzyme: cardiolipin synthase [Escherichia coli], encoded by clsB (b0789); activated by phosphate; inhibited by a cardiolipin, a 1,2-diacyl-sn-glycerol 3-phosphate; located in cytosol, inner membrane (sensu Gram-negative Bacteria)
10. a CDP-diacylglycerol + L-serine => CMP + a 3-sn-phosphatidyl-L-serine + H+ (EC 2.7.8.8)
   enzyme: phosphatidylserine synthase [Escherichia coli], encoded by pssA (b2585); activated by Triton X-100, phosphatidylglycerolphosphate (1-palmitoyl, 2-oleoyl), a cardiolipin; located in cytosol, inner membrane (sensu Gram-negative Bacteria)
   enzyme: CDP-diacylglycerol:L-serine O-phophatidyltransferase, gene not recorded (protein phosphatidylserine synthase)
   enzyme: phosphatidylserine synthase [Bacillus subtilis], encoded by pssA (BSU02270); activated by Mn2+ (allosteric); located in plasma membrane (sensu Gram-positive Bacteria)
   enzyme: CDP-diacylglycerol:L-serine O-phophatidyltransferase [Triticum aestivum], encoded by PSS1
   follows step 6
11. a 3-sn-phosphatidyl-L-serine + H+ => an L-1-phosphatidylethanolamine + CO2 (EC 4.1.1.65)
   enzyme: phosphatidylserine decarboxylase, encoded by PSD2, PSD3, PSD1
   enzyme: phosphatidylserine decarboxylase, gene not recorded (protein phosphatidylserine decarboxylase, β subunit + phosphatidylserine decarboxylase, α subunit); cofactors: a pyruvoyl cofactor; inhibited by cyanoborohydride, hydroxylamine, hydrazine, borohydride
   enzyme: phosphatidylserine decarboxylase [Homo sapiens], encoded by PISD
   enzyme: phosphatidylserine decarboxylase [Escherichia coli], encoded by psd
12. an L-1-phosphatidylethanolamine + an L-1-phosphatidyl-sn-glycerol => a cardiolipin + ethanolamine (EC 2.7.8.41)
   enzyme: cardiolipin synthase [Escherichia coli], encoded by clsC (b1046); located in membrane
   follows step 8
13. a CDP-diacylglycerol + an L-1-phosphatidyl-sn-glycerol => a cardiolipin + CMP + H+ (EC 2.7.8.41)
   enzyme: cardiolipin synthase [Xanthomonas campestris pv. campestris str. 8004], encoded by xc_0186 (Q8PE06)
   enzyme: cardiolipin synthase [Arabidopsis thaliana], encoded by AT4G04870 (At4g04870); cofactors: Mn2+; inhibited by Triton X-100; located in mitochondrion
   follows step 8, 6

Genes (33): gpsA, plsB, ATS1, GPAM, plsX, plsY, plsC, ATS2, SLC1, VTE5, cdsA, AT1G62430, CDS1, CDS2, PGPS1, pgsA, PGS1, PGPS2, pgpB, pgpC, pgpA, clsA, clsB, pssA, PSS1, PISD, PSD2, PSD3, PSD1, psd, clsC, xc_0186, AT4G04870

This is the pathway superpathway of cardiolipin biosynthesis (bacteria)

Identifier: PWY-8401
Pathway class: Cardiolipin Biosynthesis
Sub-pathways: CDP-diacylglycerol biosynthesis II; cardiolipin biosynthesis III; cardiolipin biosynthesis II; cardiolipin biosynthesis I; phosphatidylserine and phosphatidylethanolamine biosynthesis I; CDP-diacylglycerol biosynthesis III
Expected taxonomic range: Bacteria
Key reactions: cardiolipin synthase; cardiolipin synthase; acyl phosphate:glycerol-3-phosphate acyltransferase
